L-histidine degradation into L-glutamate in Xanthomonas citri pv. citri (strain 306)

Class: Amino-acid degradation

Sub-pathway: N-formimidoyl-L-glutamate from L-histidine
Step 1 of 3: Histidine ammonia-lyase, gene hutH (XAC1637), UniProt Q8PLZ8, EC 4.3.1.3
  L-histidine = trans-urocanate + NH4(+) [RHEA:21232]
  Location: Cytoplasm
  Evidence for the pathway: by sequence model
Step 2 of 3: Urocanate hydratase, gene hutU (XAC1635), UniProt P58987, EC 4.2.1.49
  4-imidazolone-5-propanoate = trans-urocanate + H2O [RHEA:13101]
  Cofactors: NAD(+)
  Location: Cytoplasm
  Function: Catalyzes the conversion of urocanate to 4-imidazolone-5-propionate.
  Evidence for the pathway: by sequence model
Step 3 of 3: Imidazolonepropionase, gene hutI (XAC1638), UniProt Q8PLZ7, EC 3.5.2.7
  4-imidazolone-5-propanoate + H2O = N-formimidoyl-L-glutamate [RHEA:23660]
  Cofactors: Zn(2+), Fe(3+)
  Location: Cytoplasm
  Evidence for the pathway: by sequence model
